MNXR132222: succinyl-diaminopimelate desuccinylase

Reaction: 2,6-diaminopimelate(2-) + succinate = N-Succinyl-2,6-diaminoheptanedioate + H2O
Not balanced or not checked.
Compounds:
- 2,6-diaminopimelate(2-) (MNXM14150; chebi:23671), C7H12N2O4, charge -2, SMILES NC(CCCC(N)C(=O)[O-])C(=O)[O-]
- succinate (MNXM25; chebi:30031), C4H4O4, charge -2, SMILES O=C([O-])CCC(=O)[O-]
- N-Succinyl-2,6-diaminoheptanedioate (MNXM168594; sabiorkM:29131)
- H2O (WATER; mnx:WATER), H2O, charge 0, SMILES [H]O[H]
EC numbers: 3.5.1.18 (succinyl-diaminopimelate desuccinylase)

The same reaction in each source database:
- SABIO-RK 13668: H2O + N-Succinyl-2,6-diaminoheptanedioate = Succinate + 2,6-Diaminoheptanedioate
